Automatic matches of the figure's words to Homo sapiens gene names (unchecked): SMO, HERC4, DUSP8

Caption: (A) E3-ubiquitin ligases and DUBs involved in Smo regulation. In Drosophila, when the Hh pathway is OFF, Smo is ubiquitylated by multiple E3 ligases (Uba1, Cul4-DDb1, Smurf, Herc4) that induce Smo lysosome or proteasome degradation. Conversely, when Hh signaling is activated, Smo is deubiquitylated by USP8 or UCHL5/UCH37 and then accumulated on cell surface, where it is active. This event is induced by PKA- and CK1-phosphorylation at the C-terminal region of Smo. (B) Structure of Drosophila dUSP8, human hUSP8, and UCHL5/UCH37. The boxes on the right indicate the main HH-related tumors in which USP8 and UCHL5/UCH37 are involved. USP: ubiquitin specific protease domain; MIT: microtubule interacting and trafficking molecule domain; RH: Rhodanese-like domain; CC: coiled coil domain.
Paper: DUBs Activating the Hedgehog Signaling Pathway: A Promising Therapeutic Target in Cancer. Francesca Bufalieri, et al. Cancers (Basel). 2020 Jun;12(6):1518. PMC7352588, F4
Pathway figure: E3-ubiquitin ligases and DUBs involved in Smo regulation
